Cc2d2a (MGI:MGI:1924487)
Organism: Mus musculus
Type: Gene Ontology causal activity model

Annotated activities:
- Cc2d2a acts causally upstream of or within determination of left/right symmetry [mutant phenotype: PMID 25807483]
- Cc2d2a acts causally upstream of or within kidney development [mutant phenotype: PMID 27002738]
- Cc2d2a acts causally upstream of or within determination of left/right symmetry (occurs in embryo) [mutant phenotype: PMID 24947469]
- Cc2d2a acts causally upstream of or within neural tube closure (occurs in embryo) [mutant phenotype: PMID 24947469]
- Cc2d2a acts causally upstream of or within smoothened signaling pathway (occurs in neural tube) [mutant phenotype: PMID 24947469]
- Cc2d2a acts causally upstream of or within embryonic brain development (occurs in embryo) [mutant phenotype: PMID 24947469]
- Cc2d2a acts causally upstream of or within camera-type eye development (occurs in embryo) [mutant phenotype: PMID 24947469]
- Cc2d2a acts causally upstream of or within non-motile cilium assembly (occurs in cochlea) [mutant phenotype: PMID 24947469]
- Cc2d2a acts causally upstream of or within smoothened signaling pathway [mutant phenotype: PMID 22179047]
- Cc2d2a acts causally upstream of or within motile cilium assembly (occurs in node) [mutant phenotype: PMID 24947469]
- Cc2d2a acts causally upstream of or within axoneme assembly (occurs in fibroblast) [mutant phenotype: PMID 24947469]
- Cc2d2a acts causally upstream of or within non-motile cilium assembly (occurs in fibroblast) [mutant phenotype: PMID 24947469]
- Cc2d2a acts causally upstream of or within heart development [mutant phenotype: PMID 25807483]
- Cc2d2a has protein binding; input Tmem231 [physical interaction: PMID 22179047]
- Cc2d2a has protein binding; input Ahi1 [physical interaction: PMID 22179047]
- Cc2d2a has protein binding; input B9d1 [physical interaction: PMID 22179047]
- Cc2d2a has protein binding; input Tctn1 [physical interaction: PMID 22179047]
- Cc2d2a has protein binding; input Tctn2 [physical interaction: PMID 22179047]
- Cc2d2a has protein binding; input Tmem17 [physical interaction: PMID 22179047]
- Cc2d2a has protein binding; input Mks1 [physical interaction: PMID 22179047]
- Cc2d2a has protein binding; input B9d2 [physical interaction: PMID 22179047]
- Cc2d2a has protein binding; input Kctd10 [physical interaction: PMID 22179047]
Other statements:
- Cc2d2a (located in ciliary transition zone (part of kidney collecting duct cell)) [direct assay: PMID 24947469]
- Cc2d2a (part of MKS complex) [direct assay: PMID 22179047]